MNXR130886: xanthine oxidase

Reaction: 2-Hydroxy-7,9-dihydropurin-8-one + H2O2 = O2 + 2-hydroxypurine + H2O
Mass and charge balanced.
EC numbers: 1.17.3.2 (xanthine oxidase)

The same reaction in each source database:
- SABIO-RK 11889: H2O + O2 + 2-Hydroxypurine = H2O2 + 2-Hydroxy-7,9-dihydropurin-8-one
